Candidate Homo sapiens genes, from OCR of the figure and alias matching: SOS2, GRB2, MTOR, PDK1, MYC, VEGFA, TBK1, TF, EGF

Caption: Schematic diagram of ligand binding activation of the ERBB2 signaling pathway leading to drug resistance. Uncontrolled formation of homo- or heterodimers, upon ERBB2 activation under physiological conditions, leads to the activation of two key downstream signaling pathways (the MAPK and PI3K-Akt pathways) and initiation of a series of cellular processes such as survival and migration. Mechanism of inhibition of the signaling pathway by various novel ERBB2 drugs (left), and the mechanisms of resistance to anti-EGFR therapy and immunotherapy due to activating of ERBB signaling pathway (right). Abbreviations: CAR-T: chimeric antigen receptor T-cell, CAFs: cancer associated fibroblasts, PD-L1: programmed cell death ligand 1, EGF: epidermal growth factor, NRG: neuregulin, CR-CSC: colorectal cancer stem cell, VEGFA: vascular endothelial growth factor A, TFs: tumor factors.
Paper: Emerging Role of ERBB2 in Targeted Therapy for Metastatic Colorectal Cancer: Signaling Pathways to Therapeutic Strategies. Nannan Wang, et al. Cancers (Basel). 2022 Oct;14(20):5160. PMC9600272, F2
Pathway figure: Emerging Role of ERBB2 in Targeted Therapy for Metastatic Colorectal Cancer: Signaling Pathways to Therapeutic Strategies
